Candidate Homo sapiens genes, from OCR of the figure and alias matching: PRRC2A, DDX39B, ADH4, CD5

Caption: The metabolic pathways of 2-keto acid compounds and construction of the biological synthesis pathways in bioengineered strains for producing higher alcohols via fermentation by microbes. A: the common schematic pathways of S. cerevisiae (2-Oxocarboxylic acid metabolism: http://www.genome.jp/dbget-bin/www_bget?pathway:sce01210) and C. crenatum for producing 2-keto acid compounds. The genes LEU2, ILV5, ILV2, ILV3, LEU4, LEU1, BAT1 and BAT2 play a role in the synthesis of 2-keto acids in S. cerevisiae. The genes Cgl 1315, Cgl 1286, Cgl 1271, Cgl 1273, Cgl 1268, Cg1 0248 and Cgl 2204 act as catalysts in the production of 2-keto acids in C. crenatum. LEU2, Cgl 1286:3-isopropylmalate dehydrogenase. ILV5, Cgl 1273:ketoacid reductiove isomerase. ILV2, Cgl 1271:acetyl lactic acid synthase. ILV3, Cgl 1268: dihydroxy acid dehydratase. LEU4, Cg1 0248:2-isopropyl malic acid synthase. LEU1, Cgl 1315: 3-isopropylmalate dehydratase. BAT1, BAT2, Cgl 2204: branched-chain amino acid transaminase. B: construction of the metabolic pathways for higher alcohol production in C. crenatum based on 2-Keto acid pathways; ADH2: Alcohol dehydrogenase; Kivd: alpha-ketoisovalerate decarboxylase. Metabolic pathway A: LEU2-ILV2-ILV5 + KIVD-ADH2; Metabolic pathway B: ILV2-ILV5-ILV3 + KIVD-ADH2; Metabolic pathway C: BAT2 + KIVD-ADH2; Metabolic pathway D: LEU4-LEU1 + KIVD-ADH2; Metabolic pathway E: LEU1 + KIVD-ADH2.
Paper: Engineering Corynebacterium crenatum to produce higher alcohols for biofuel using hydrolysates of duckweed (Landoltia punctata) as feedstock. Haifeng Su, et al. Microb Cell Fact. 2015;14:16. PMC4324788, Figure 2
Pathway figure: The metabolic pathways of 2-keto acid compounds and construction of the biological synthesis pathways in bioengineered strains for producing higher alcohols via fermentation by microbes
